Candidate Homo sapiens genes, from OCR of the figure and alias matching: MB, PTPN22, IL2, EGF, HGS, ANPEP, CCNG2, USHBP1, HNF4A, SERTAD3, MEPCE

Caption: Ingenuity Pathway Analysis of genes that are differentially methylated (P<1.8 × 10−6) between normal mucosa of cancer patients and controls. Genes in shaded symbols denoted by a star are significantly more methylated in cancer patients; genes in shaded symbols without a star are significantly less methylated in cancer patients. The top functions of this network are lipid metabolism, small molecule biochemistry, cellular growth and proliferation.
Paper: Epigenetic differences in normal colon mucosa of cancer patients suggests altered dietary metabolic pathways. Matthew L. Silviera, et al. Cancer Prev Res (Phila). ;5(3):374-384. PMC3294197, F3
Pathway figure: Ingenuity Pathway Analysis of genes that are differentially methylated (P<1.8 × 10−6) between normal mucosa of cancer patients and controls
